RHEA:59300: firefly D-luciferin + 3'-phosphoadenylyl sulfate = firefly D-sulfoluciferin + adenosine 3',5'-bisphosphate + H(+)

Participants:
- firefly D-luciferin [Photinus luciferin(1−)]: CHEBI:58038; formula C11H7N2O3S2, charge -1; SMILES O=C([O-])[C@H]1CSC(c2nc3ccc(O)cc3s2)=N1
- 3'-phosphoadenylyl sulfate [3'-phosphonato-5'-adenylyl sulfate(4−)]: CHEBI:58339; formula C10H11N5O13P2S, charge -4; SMILES Nc1ncnc2c1ncn2[C@@H]1O[C@H](COP(=O)([O-])OS(=O)(=O)[O-])[C@@H](OP(=O)([O-])[O-])[C@H]1O
- firefly D-sulfoluciferin [firefly D-sulfoluciferin(2−)]: CHEBI:143025; formula C11H6N2O6S3, charge -2; SMILES O=C([O-])[C@H]1CSC(c2nc3ccc(OS(=O)(=O)[O-])cc3s2)=N1
- adenosine 3',5'-bisphosphate [adenosine 3',5'-bismonophosphate(4−)]: CHEBI:58343; formula C10H11N5O10P2, charge -4; SMILES Nc1ncnc2c1ncn2[C@@H]1O[C@H](COP(=O)([O-])[O-])[C@@H](OP(=O)([O-])[O-])[C@H]1O
- H(+) [hydron]: CHEBI:15378; formula H, charge 1; SMILES [H+]
Reaction SMILES (left to right): [H][C@]1(C(=O)[O-])CSC(/C2=N/C3=C(C=C(O)C=C3)S2)=N1.NC1=NC=NC2=C1N=CN2[C@@H]1O[C@H](COP(=O)([O-])OS(=O)(=O)[O-])[C@@H](OP(=O)([O-])[O-])[C@H]1O>>O=C([O-])[C@H]1CSC(C2=NC3=CC=C(OS(=O)(=O)[O-])C=C3S2)=N1.NC1=NC=NC2=C1N=CN2[C@@H]1O[C@H](COP(=O)([O-])[O-])[C@@H](OP(=O)([O-])[O-])[C@H]1O.[H+]
Status: approved, chemically balanced.
Gene Ontology function: GO:0004027 alcohol sulfotransferase activity
Specific form of: an alcohol + 3'-phosphoadenylyl sulfate = an alkyl sulfate + adenosine 3',5'-bisphosphate + H(+) (RHEA:22552)

Enzymes curated in Swiss-Prot (1 proteins, 1 organisms):
- Photinus pyralis (Common eastern firefly) (Lampyris pyralis): LST, Luciferin sulfotransferase (A0A173GP47; experimental; PMID:27227579)

Literature: PMID:27227579
